Curated chemical-gene interactions, Comparative Toxicogenomics Database
Organism: Chlorocebus aethiops

Effects on cell and tissue processes:
- the compound affects ATP metabolic process, in COS Cells (PMID 32949729)
- [the compound affects ATP metabolic process] which results in decreased abundance of Adenosine Triphosphate, in COS Cells (PMID 32949729)
- the compound results in increased negative regulation of cell population proliferation, in COS Cells (PMID 32949729)

Compound: Hexachlorophene (MeSH D006582)
